MNXR170624: reaction in the MetaNetX namespace

Reaction: N(4)-(alpha-D-Man-(1->3)-[alpha-D-Man-(1->2)-alpha-D-Man-(1->3)-[alpha-D-Man-(1->6)]-alpha-D-Man-(1->6)]-beta-D-Man-(1->4)-beta-D-GlcNAc-(1->4)-beta-D-GlcNAc)-L-asparaginyl-[protein] (N-glucan mannose isomer 6A1,2B2) (MNXM1090865) + H2O (WATER) = N(4)-(alpha-D-Man-(1->3)-[alpha-D-Man-(1->3)-[alpha-D-Man-(1->6)]-alpha-D-Man-(1->6)]-beta-D-Man-(1->4)-beta-D-GlcNAc-(1->4)-beta-D-GlcNAc)-L-asparaginyl-[protein] (N-glucan mannose isomer 5A1,2) (MNXM1090867) + beta-D-mannose (MNXM731842)
Not balanced or not checked.

The same reaction in each source database:
- Rhea 56024: N(4)-(alpha-D-Man-(1->3)-[alpha-D-Man-(1->2)-alpha-D-Man-(1->3)-[alpha-D-Man-(1->6)]-alpha-D-Man-(1->6)]-beta-D-Man-(1->4)-beta-D-GlcNAc-(1->4)-beta-D-GlcNAc)-L-asparaginyl-[protein] (N-glucan mannose isomer 6A1,2B2) + H2O = N(4)-(alpha-D-Man-(1->3)-[alpha-D-Man-(1->3)-[alpha-D-Man-(1->6)]-alpha-D-Man-(1->6)]-beta-D-Man-(1->4)-beta-D-GlcNAc-(1->4)-beta-D-GlcNAc)-L-asparaginyl-[protein] (N-glucan mannose isomer 5A1,2) + beta-D-mannose
